# peptidyl-prolyl cis-trans isomerase-like 3
KEGG ortholog K12734
Symbol: PPIL3
EC: 5.2.1.8

[Functional classification]
  KEGG Orthology (KO) > Brite Hierarchies > Protein families: genetic information processing > Spliceosome
  KEGG Orthology (KO) > Brite Hierarchies > Protein families: genetic information processing > Chaperones and folding catalysts
  Enzymes > 5. Isomerases > 5.2  cis-trans-Isomerases > 5.2.1  cis-trans Isomerases (only sub-subclass identified to date) > 5.2.1.8  peptidylprolyl isomerase
  Spliceosome > Complex C > Other components > PPlases
  Chaperones and folding catalysts > Protein folding catalysts > Peptidyl prolyl isomerase > Cyclophilin

[Genes in model organisms]
  Homo sapiens (human): PPIL3
  Mus musculus (house mouse): Ppil3
  Drosophila melanogaster (fruit fly): CG11777
  Caenorhabditis elegans (nematode): cyn-10
  Arabidopsis thaliana (thale cress): AT1G01940
  Rattus norvegicus (rat): Ppil3
  Danio rerio (zebrafish): ppil3
  Oryza sativa japonica (Japanese rice): P0493C11.6

[Cross-references]
  GO: 0003755

[References]
  Huo DH et al. Interaction with Ppil3 leads to the cytoplasmic localization of Apoptin in tumor cells. Biochem Biophys Res Commun 372:14-8 (2008) doi:10.1016/j.bbrc.2008.04.178
